BioModels MODEL9087474843: Hayer2005_AMPAR_CaMKII_weak_coupling (part 1 of 7)

Publication: PMID 16110334

Compartments: default_compartment (size 1e-18); geometry (size 9e-17); geometry_sbo_1_sbc_ (size 1e-17); geometry_sbo_2_sbc_ (size 5e-15)

Species
- CaM_minus_Ca4 [geometry]: initial 0
- PP1_minus_active [geometry]: initial 1.8
- PP1_minus_active_slash_Deph_minus_thr286_slash_Deph_minus_thr286_cplx [geometry]: initial 0
- PP1_minus_active_slash_Deph_minus_thr286b_slash_Deph_minus_thr286b_cplx [geometry]: initial 0
- PP1_minus_active_slash_Deph_minus_thr305_slash_Deph_minus_thr305_cplx [geometry]: initial 0
- PP1_minus_active_slash_Deph_minus_thr286c_slash_Deph_minus_thr286c_cplx [geometry]: initial 0
- PP1_minus_active_slash_Deph_minus_thr305a_slash_Deph_minus_thr305a_cplx [geometry]: initial 0
- cAMP [geometry]: initial 0
- Ca [geometry]: initial 0.08
- CaMKII_slash_CaMKII [geometry]: initial 20
- CaMKII_slash_CaMKII_minus_CaM [geometry]: initial 0
- CaMKII_slash_CaMKII_minus_thr286_star__minus_CaM [geometry]: initial 0
- CaMKII_slash_CaMKII_star__star__star_ [geometry]: initial 0
- CaMKII_slash_CaMKII_minus_thr286 [geometry]: initial 0
- CaMKII_slash_tot_CaM_CaMKII_slash_CaM_act_305_slash_CaM_act_305_cplx [geometry]: initial 6.3263e-11
- CaMKII_slash_tot_CaM_CaMKII_slash_CaM_act_286_slash_CaM_act_286_cplx [geometry]: initial 2.44537e-08
- CaMKII_slash_tot_autonomous_CaMKII_slash_auton_305_slash_auton_305_cplx [geometry]: initial 4.90056e-08
- CaMKII_slash_tot_autonomous_CaMKII_slash_auton_286_slash_auton_286_cplx [geometry]: initial 1.89444e-05
- CaMKII_slash_CaMK_minus_thr305 [geometry]: initial 0
- CaM_slash_CaM [geometry]: initial 26.3333
- CaM_slash_neurogranin_minus_CaM [geometry]: initial 0
- CaM_slash_neurogranin_star_ [geometry]: initial 0
- CaM_slash_neurogranin [geometry]: initial 10
- CaM_slash_CaM_minus_PSD [geometry_sbo_1_sbc_]: initial 26.3333
- CaM_slash_neurogranin_minus_CaM_PSD [geometry_sbo_1_sbc_]: initial 0
- CaM_slash_neurogranin_PSD [geometry_sbo_1_sbc_]: initial 10
- CaM_slash_neurogranin_star__PSD [geometry_sbo_1_sbc_]: initial 0
- CaM_minus_Ca3 [geometry]: initial 0
- CaM_minus_TR2_minus_Ca2 [geometry]: initial 0
- PP1_slash_I1 [geometry]: initial 1.8
- PP1_slash_I1_star_ [geometry]: initial 0
- PP1_slash_PP1_minus_I1_star_ [geometry]: initial 0
- PP1_slash_PP1_minus_I1 [geometry]: initial 0
- PP2A [geometry]: initial 0.111111
- PP2A_slash_PP2A_minus_dephosph_minus_I1_slash_PP2A_minus_dephosph_minus_I1_cplx [geometry]: initial 1.99333e-06
- PP2A_slash_PP2A_minus_dephosph_minus_PP1_minus_I_star__slash_PP2A_minus_dephosph_minus_PP1_minus_I_star__cplx [geometry]: initial 0.00691
- PP2A_slash_PP2A_minus_dephosph_minus_I1_PSD_slash_PP2A_minus_dephosph_minus_I1_PSD_cplx [geometry]: initial 2.21556e-07
- PP2A_slash_PP2A_minus_dephosph_minus_PP1_minus_I_star__PSD_slash_PP2A_minus_dephosph_minus_PP1_minus_I_star__PSD_cplx [geometry]: initial 0.00127907
- PP2B_slash_CaNAB [geometry]: initial 1
- PP2B_slash_CaNAB_minus_Ca2 [geometry]: initial 0
- PP2B_slash_CaM_Ca_n_minus_CaNAB [geometry]: initial 0
- PP2B_slash_CaM_Ca_n_minus_CaNAB_slash_dephosph_neurogranin_slash_dephosph_neurogranin_cplx [geometry]: initial 0
- PP2B_slash_CaM_Ca_n_minus_CaNAB_slash_dephosph_inhib1_slash_dephosph_inhib1_cplx [geometry]: initial 0
- PP2B_slash_CaM_Ca_n_minus_CaNAB_slash_dephosph_minus_PP1_minus_I_star__slash_dephosph_minus_PP1_minus_I_star__cplx [geometry]: initial 0
- PP2B_slash_CaM_Ca_n_minus_CaNAB_slash_dephosph_inhib1_PSD_slash_dephosph_inhib1_PSD_cplx [geometry]: initial 0
- PP2B_slash_CaM_Ca_n_minus_CaNAB_slash_dephosph_minus_PP1_minus_I_star__PSD_slash_dephosph_minus_PP1_minus_I_star__PSD_cplx [geometry]: initial 0
- PP2B_slash_CaM_Ca_n_minus_CaNAB_slash_PP2B_sbo_17_sbc__slash_PP2B_sbo_17_sbc__cplx [geometry]: initial 0
- PP2B_slash_CaM_Ca_n_minus_CaNAB_slash_PP2B_sbo_18_sbc__slash_PP2B_sbo_18_sbc__cplx [geometry]: initial 0
- PP2B_slash_CaM_Ca_n_minus_CaNAB_slash_PP2B_sbo_19_sbc__slash_PP2B_sbo_19_sbc__cplx [geometry]: initial 0
- PP2B_slash_CaM_Ca_n_minus_CaNAB_slash_PP2B_sbo_20_sbc__slash_PP2B_sbo_20_sbc__cplx [geometry]: initial 0
- PP2B_slash_CaM_Ca_n_minus_CaNAB_slash_PP2B_sbo_21_sbc__slash_PP2B_sbo_21_sbc__cplx [geometry]: initial 0
- PP2B_slash_CaM_Ca_n_minus_CaNAB_slash_PP2B_sbo_22_sbc__slash_PP2B_sbo_22_sbc__cplx [geometry]: initial 0
- PP2B_slash_CaM_Ca_n_minus_CaNAB_slash_PP2B_sbo_23_sbc__slash_PP2B_sbo_23_sbc__cplx [geometry]: initial 0
- PP2B_slash_CaM_Ca_n_minus_CaNAB_slash_PP2B_sbo_24_sbc__slash_PP2B_sbo_24_sbc__cplx [geometry]: initial 0
- PP2B_slash_CaM_Ca_n_minus_CaNAB_slash_PP2B_sbo_25_sbc__slash_PP2B_sbo_25_sbc__cplx [geometry]: initial 0
- PP2B_slash_CaM_Ca_n_minus_CaNAB_slash_PP2B_sbo_26_sbc__slash_PP2B_sbo_26_sbc__cplx [geometry]: initial 0
- PP2B_slash_CaM_Ca_n_minus_CaNAB_slash_PP2B_sbo_27_sbc__slash_PP2B_sbo_27_sbc__cplx [geometry]: initial 0
- PP2B_slash_CaM_Ca_n_minus_CaNAB_slash_PP2B_sbo_28_sbc__slash_PP2B_sbo_28_sbc__cplx [geometry]: initial 0
- PP2B_slash_CaM_Ca_n_minus_CaNAB_slash_PP2B_sbo_29_sbc__slash_PP2B_sbo_29_sbc__cplx [geometry]: initial 0
- PP2B_slash_CaM_Ca_n_minus_CaNAB_slash_PP2B_sbo_30_sbc__slash_PP2B_sbo_30_sbc__cplx [geometry]: initial 0
- PP2B_slash_CaM_Ca_n_minus_CaNAB_slash_PP2B_sbo_31_sbc__slash_PP2B_sbo_31_sbc__cplx [geometry]: initial 0
- PP2B_slash_CaM_Ca_n_minus_CaNAB_slash_PP2B_sbo_32_sbc__slash_PP2B_sbo_32_sbc__cplx [geometry]: initial 0
- PP2B_slash_CaM_Ca_n_minus_CaNAB_slash_PP2B_slash_PP2B_cplx [geometry]: initial 0
- PP2B_slash_CaM_Ca_n_minus_CaNAB_slash_PP2B_sbo_1_sbc__slash_PP2B_sbo_1_sbc__cplx [geometry]: initial 0
- AC_slash_AC1_minus_CaM [geometry]: initial 0
- PP2B_slash_CaM_Ca_n_minus_CaNAB_slash_PP2B_sbo_2_sbc__slash_PP2B_sbo_2_sbc__cplx [geometry]: initial 0
- PP2B_slash_CaM_Ca_n_minus_CaNAB_slash_PP2B_sbo_3_sbc__slash_PP2B_sbo_3_sbc__cplx [geometry]: initial 0
- PP2B_slash_CaM_Ca_n_minus_CaNAB_slash_PP2B_sbo_4_sbc__slash_PP2B_sbo_4_sbc__cplx [geometry]: initial 0
- PP2B_slash_CaM_Ca_n_minus_CaNAB_slash_PP2B_sbo_5_sbc__slash_PP2B_sbo_5_sbc__cplx [geometry]: initial 0
- PP2B_slash_CaM_Ca_n_minus_CaNAB_slash_PP2B_sbo_6_sbc__slash_PP2B_sbo_6_sbc__cplx [geometry]: initial 0
- PP2B_slash_CaM_Ca_n_minus_CaNAB_slash_PP2B_sbo_7_sbc__slash_PP2B_sbo_7_sbc__cplx [geometry]: initial 0
- PP2B_slash_CaM_Ca_n_minus_CaNAB_slash_PP2B_sbo_8_sbc__slash_PP2B_sbo_8_sbc__cplx [geometry]: initial 0
- PP2B_slash_CaM_Ca_n_minus_CaNAB_slash_PP2B_sbo_9_sbc__slash_PP2B_sbo_9_sbc__cplx [geometry]: initial 0
- PP2B_slash_CaM_Ca_n_minus_CaNAB_slash_PP2B_sbo_10_sbc__slash_PP2B_sbo_10_sbc__cplx [geometry]: initial 0
- PP2B_slash_CaM_Ca_n_minus_CaNAB_slash_PP2B_sbo_11_sbc__slash_PP2B_sbo_11_sbc__cplx [geometry]: initial 0
- PP2B_slash_CaM_Ca_n_minus_CaNAB_slash_PP2B_sbo_12_sbc__slash_PP2B_sbo_12_sbc__cplx [geometry]: initial 0
- PP2B_slash_CaM_Ca_n_minus_CaNAB_slash_PP2B_sbo_13_sbc__slash_PP2B_sbo_13_sbc__cplx [geometry]: initial 0
- PP2B_slash_CaM_Ca_n_minus_CaNAB_slash_PP2B_sbo_14_sbc__slash_PP2B_sbo_14_sbc__cplx [geometry]: initial 0
- PP2B_slash_CaM_Ca_n_minus_CaNAB_slash_PP2B_sbo_15_sbc__slash_PP2B_sbo_15_sbc__cplx [geometry]: initial 0
- PP2B_slash_CaM_Ca_n_minus_CaNAB_slash_dephosph_neurogranin_PSD_slash_dephosph_neurogranin_PSD_cplx [geometry]: initial 0
- PP2B_slash_CaNAB_minus_Ca4 [geometry]: initial 0
- PP2B_slash_CaNAB_minus_Ca4_slash_dephosph_inhib1_noCaM_slash_dephosph_inhib1_noCaM_cplx [geometry]: initial 0
- PP2B_slash_CaNAB_minus_Ca4_slash_dephosph_inhib1_noCaM_PSD_slash_dephosph_inhib1_noCaM_PSD_cplx [geometry]: initial 0
- PKA_slash_R2C2 [geometry]: initial 0.5
- PKA_slash_R2C2_minus_cAMP [geometry]: initial 0
- PKA_slash_R2C2_minus_cAMP2 [geometry]: initial 0
- PKA_slash_R2C2_minus_cAMP3 [geometry]: initial 0
- PKA_slash_R2C2_minus_cAMP4 [geometry]: initial 0
- PKA_slash_R2C_minus_cAMP4 [geometry]: initial 0
- PKA_slash_R2_minus_cAMP4 [geometry]: initial 0
- PKA_slash_PKA_minus_inhibitor [geometry]: initial 0.259259
- PKA_slash_inhibited_minus_PKA [geometry]: initial 0
- PKA_slash_PKA_minus_active [geometry]: initial 0
- PKA_slash_PKA_minus_active_slash_phosph_minus_PDE_slash_phosph_minus_PDE_cplx [geometry]: initial 0
- PKA_slash_PKA_minus_active_slash_PKA_minus_phosph_minus_I1_slash_PKA_minus_phosph_minus_I1_cplx [geometry]: initial 0
- PKA_slash_PKA_minus_active_slash_PKA_minus_phosph_minus_I1_PSD_slash_PKA_minus_phosph_minus_I1_PSD_cplx [geometry]: initial 0
- PKA_slash_PKA_minus_active_slash_PKA_sbo_17_sbc__slash_PKA_sbo_17_sbc__cplx [geometry]: initial 0
- PKA_slash_PKA_minus_active_slash_PKA_sbo_16_sbc__slash_PKA_sbo_16_sbc__cplx [geometry]: initial 0
- PKA_slash_PKA_minus_active_slash_PKA_sbo_18_sbc__slash_PKA_sbo_18_sbc__cplx [geometry]: initial 0
- PKA_slash_PKA_minus_active_slash_PKA_sbo_19_sbc__slash_PKA_sbo_19_sbc__cplx [geometry]: initial 0
- PKA_slash_PKA_minus_active_slash_PKA_sbo_20_sbc__slash_PKA_sbo_20_sbc__cplx [geometry]: initial 0
- PKA_slash_PKA_minus_active_slash_PKA_sbo_21_sbc__slash_PKA_sbo_21_sbc__cplx [geometry]: initial 0
- PKA_slash_PKA_minus_active_slash_PKA_sbo_22_sbc__slash_PKA_sbo_22_sbc__cplx [geometry]: initial 0
- PKA_slash_PKA_minus_active_slash_PKA_sbo_23_sbc__slash_PKA_sbo_23_sbc__cplx [geometry]: initial 0
- PKA_slash_PKA_minus_active_slash_PKA_sbo_24_sbc__slash_PKA_sbo_24_sbc__cplx [geometry]: initial 0
- PKA_slash_PKA_minus_active_slash_PKA_sbo_25_sbc__slash_PKA_sbo_25_sbc__cplx [geometry]: initial 0
- PKA_slash_PKA_minus_active_slash_PKA_sbo_26_sbc__slash_PKA_sbo_26_sbc__cplx [geometry]: initial 0
- PKA_slash_PKA_minus_active_slash_PKA_sbo_27_sbc__slash_PKA_sbo_27_sbc__cplx [geometry]: initial 0
- PKA_slash_PKA_minus_active_slash_PKA_sbo_28_sbc__slash_PKA_sbo_28_sbc__cplx [geometry]: initial 0
- PKA_slash_PKA_minus_active_slash_PKA_sbo_29_sbc__slash_PKA_sbo_29_sbc__cplx [geometry]: initial 0
- PKA_slash_PKA_minus_active_slash_PKA_sbo_30_sbc__slash_PKA_sbo_30_sbc__cplx [geometry]: initial 0
- PKA_slash_PKA_minus_active_slash_PKA_sbo_31_sbc__slash_PKA_sbo_31_sbc__cplx [geometry]: initial 0
- PKA_slash_PKA_minus_active_slash_PKA_slash_PKA_cplx [geometry]: initial 0
- PKA_slash_PKA_minus_active_slash_PKA_sbo_1_sbc__slash_PKA_sbo_1_sbc__cplx [geometry]: initial 0
- PKA_slash_PKA_minus_active_slash_PKA_sbo_2_sbc__slash_PKA_sbo_2_sbc__cplx [geometry]: initial 0
- PKA_slash_PKA_minus_active_slash_PKA_sbo_3_sbc__slash_PKA_sbo_3_sbc__cplx [geometry]: initial 0
- PKA_slash_PKA_minus_active_slash_PKA_sbo_4_sbc__slash_PKA_sbo_4_sbc__cplx [geometry]: initial 0
- PKA_slash_PKA_minus_active_slash_PKA_sbo_5_sbc__slash_PKA_sbo_5_sbc__cplx [geometry]: initial 0
- PKA_slash_PKA_minus_active_slash_PKA_sbo_6_sbc__slash_PKA_sbo_6_sbc__cplx [geometry]: initial 0
- PKA_slash_PKA_minus_active_slash_PKA_sbo_7_sbc__slash_PKA_sbo_7_sbc__cplx [geometry]: initial 0
- PKA_slash_PKA_minus_active_slash_PKA_sbo_8_sbc__slash_PKA_sbo_8_sbc__cplx [geometry]: initial 0
- PKA_slash_PKA_minus_active_slash_PKA_sbo_9_sbc__slash_PKA_sbo_9_sbc__cplx [geometry]: initial 0
- PKA_slash_PKA_minus_active_slash_PKA_sbo_10_sbc__slash_PKA_sbo_10_sbc__cplx [geometry]: initial 0
- PKA_slash_PKA_minus_active_slash_PKA_sbo_11_sbc__slash_PKA_sbo_11_sbc__cplx [geometry]: initial 0
- PKA_slash_PKA_minus_active_slash_PKA_sbo_12_sbc__slash_PKA_sbo_12_sbc__cplx [geometry]: initial 0
- PKA_slash_PKA_minus_active_slash_PKA_sbo_13_sbc__slash_PKA_sbo_13_sbc__cplx [geometry]: initial 0
- PKA_slash_PKA_minus_active_slash_PKA_sbo_14_sbc__slash_PKA_sbo_14_sbc__cplx [geometry]: initial 0
- PKA_slash_PKA_minus_active_slash_PKA_sbo_15_sbc__slash_PKA_sbo_15_sbc__cplx [geometry]: initial 0
- AC_slash_AC1 [geometry]: initial 0.0740741
- AC_slash_AC2_star_ [geometry]: initial 0
- AC_slash_AC2 [geometry]: initial 0.0740741
- AC_slash_AMP [geometry]: initial 0
- AC_slash_cAMP_minus_PDE [geometry]: initial 0.555556
- AC_slash_cAMP_minus_PDE_slash_PDE_slash_PDE_cplx [geometry]: initial 0
- AC_slash_cAMP_minus_PDE_star_ [geometry]: initial 0
- AC_slash_cAMP_minus_PDE_star__slash_PDE_star__slash_PDE_star__cplx [geometry]: initial 0
- AC_slash_PDE1 [geometry]: initial 2.59259
- AC_slash_PDE1_slash_PDE1_slash_PDE1_cplx [geometry]: initial 0
- AC_slash_CaM_dot_PDE1 [geometry]: initial 0
- AC_slash_CaM_dot_PDE1_slash_CaM_dot_PDE1_slash_CaM_dot_PDE1_cplx [geometry]: initial 0
- AC_slash_cAMP_in_dend [geometry_sbo_2_sbc_]: initial 0
- CaM_minus_TR2_minus_Ca2_minus_PSD [geometry_sbo_1_sbc_]: initial 0
- CaM_minus_Ca3_minus_PSD [geometry_sbo_1_sbc_]: initial 0
- CaM_minus_Ca4_minus_PSD [geometry_sbo_1_sbc_]: initial 0
- Ca_minus_PSD [geometry_sbo_1_sbc_]: initial 0.08
- PP1_PSD_slash_I1 [geometry_sbo_1_sbc_]: initial 4
- PP1_PSD_slash_I1_star_ [geometry_sbo_1_sbc_]: initial 0
- PP1_PSD_slash_PP1_minus_I1_star_ [geometry_sbo_1_sbc_]: initial 0
- PP1_PSD_slash_PP1_minus_I1 [geometry_sbo_1_sbc_]: initial 0
- PP1_PSD_slash_PP1_minus_active_PSD [geometry_sbo_1_sbc_]: initial 4
- PP1_PSD_slash_PP1_minus_active_PSD_slash_PP1_slash_PP1_cplx [geometry_sbo_1_sbc_]: initial 0
- PP1_PSD_slash_PP1_minus_active_PSD_slash_PP1_sbo_1_sbc__slash_PP1_sbo_1_sbc__cplx [geometry_sbo_1_sbc_]: initial 0
- PP1_PSD_slash_PP1_minus_active_PSD_slash_PP1_sbo_2_sbc__slash_PP1_sbo_2_sbc__cplx [geometry_sbo_1_sbc_]: initial 0
- PP1_PSD_slash_PP1_minus_active_PSD_slash_PP1_sbo_3_sbc__slash_PP1_sbo_3_sbc__cplx [geometry_sbo_1_sbc_]: initial 0
- PP1_PSD_slash_PP1_minus_active_PSD_slash_PP1_sbo_4_sbc__slash_PP1_sbo_4_sbc__cplx [geometry_sbo_1_sbc_]: initial 0
- PP1_PSD_slash_PP1_minus_active_PSD_slash_PP1_sbo_5_sbc__slash_PP1_sbo_5_sbc__cplx [geometry_sbo_1_sbc_]: initial 0
- PP1_PSD_slash_PP1_minus_active_PSD_slash_PP1_sbo_6_sbc__slash_PP1_sbo_6_sbc__cplx [geometry_sbo_1_sbc_]: initial 0
- PP1_PSD_slash_PP1_minus_active_PSD_slash_PP1_sbo_7_sbc__slash_PP1_sbo_7_sbc__cplx [geometry_sbo_1_sbc_]: initial 0
- PP1_PSD_slash_PP1_minus_active_PSD_slash_PP1_sbo_8_sbc__slash_PP1_sbo_8_sbc__cplx [geometry_sbo_1_sbc_]: initial 0
- PP1_PSD_slash_PP1_minus_active_PSD_slash_PP1_sbo_9_sbc__slash_PP1_sbo_9_sbc__cplx [geometry_sbo_1_sbc_]: initial 0
- PP1_PSD_slash_PP1_minus_active_PSD_slash_PP1_sbo_10_sbc__slash_PP1_sbo_10_sbc__cplx [geometry_sbo_1_sbc_]: initial 0
- PP1_PSD_slash_PP1_minus_active_PSD_slash_PP1_sbo_11_sbc__slash_PP1_sbo_11_sbc__cplx [geometry_sbo_1_sbc_]: initial 0
- PP1_PSD_slash_PP1_minus_active_PSD_slash_PP1_sbo_12_sbc__slash_PP1_sbo_12_sbc__cplx [geometry_sbo_1_sbc_]: initial 0
- PP1_PSD_slash_PP1_minus_active_PSD_slash_PP1_sbo_13_sbc__slash_PP1_sbo_13_sbc__cplx [geometry_sbo_1_sbc_]: initial 0
- PP1_PSD_slash_PP1_minus_active_PSD_slash_PP1_sbo_14_sbc__slash_PP1_sbo_14_sbc__cplx [geometry_sbo_1_sbc_]: initial 0
- PP1_PSD_slash_PP1_minus_active_PSD_slash_PP1_sbo_15_sbc__slash_PP1_sbo_15_sbc__cplx [geometry_sbo_1_sbc_]: initial 0
- PP1_PSD_slash_PP1_minus_active_PSD_slash_PP1_sbo_16_sbc__slash_PP1_sbo_16_sbc__cplx [geometry_sbo_1_sbc_]: initial 0
- PP1_PSD_slash_PP1_minus_active_PSD_slash_PP1_sbo_17_sbc__slash_PP1_sbo_17_sbc__cplx [geometry_sbo_1_sbc_]: initial 0
- PP1_PSD_slash_PP1_minus_active_PSD_slash_PP1_sbo_18_sbc__slash_PP1_sbo_18_sbc__cplx [geometry_sbo_1_sbc_]: initial 0
- PP1_PSD_slash_PP1_minus_active_PSD_slash_PP1_sbo_19_sbc__slash_PP1_sbo_19_sbc__cplx [geometry_sbo_1_sbc_]: initial 0
- PP1_PSD_slash_PP1_minus_active_PSD_slash_PP1_sbo_20_sbc__slash_PP1_sbo_20_sbc__cplx [geometry_sbo_1_sbc_]: initial 0
- PP1_PSD_slash_PP1_minus_active_PSD_slash_PP1_sbo_21_sbc__slash_PP1_sbo_21_sbc__cplx [geometry_sbo_1_sbc_]: initial 0
- PP1_PSD_slash_PP1_minus_active_PSD_slash_PP1_sbo_22_sbc__slash_PP1_sbo_22_sbc__cplx [geometry_sbo_1_sbc_]: initial 0
- PP1_PSD_slash_PP1_minus_active_PSD_slash_PP1_sbo_23_sbc__slash_PP1_sbo_23_sbc__cplx [geometry_sbo_1_sbc_]: initial 0
- PP1_PSD_slash_PP1_minus_active_PSD_slash_PP1_sbo_24_sbc__slash_PP1_sbo_24_sbc__cplx [geometry_sbo_1_sbc_]: initial 0
- PP1_PSD_slash_PP1_minus_active_PSD_slash_PP1_sbo_25_sbc__slash_PP1_sbo_25_sbc__cplx [geometry_sbo_1_sbc_]: initial 0
- PP1_PSD_slash_PP1_minus_active_PSD_slash_PP1_sbo_26_sbc__slash_PP1_sbo_26_sbc__cplx [geometry_sbo_1_sbc_]: initial 0
- PP1_PSD_slash_PP1_minus_active_PSD_slash_PP1_sbo_27_sbc__slash_PP1_sbo_27_sbc__cplx [geometry_sbo_1_sbc_]: initial 0
- PP1_PSD_slash_PP1_minus_active_PSD_slash_PP1_sbo_28_sbc__slash_PP1_sbo_28_sbc__cplx [geometry_sbo_1_sbc_]: initial 0
- PP1_PSD_slash_PP1_minus_active_PSD_slash_PP1_sbo_29_sbc__slash_PP1_sbo_29_sbc__cplx [geometry_sbo_1_sbc_]: initial 0
- PP1_PSD_slash_PP1_minus_active_PSD_slash_PP1_sbo_30_sbc__slash_PP1_sbo_30_sbc__cplx [geometry_sbo_1_sbc_]: initial 0
- PP1_PSD_slash_PP1_minus_active_PSD_slash_PP1_sbo_31_sbc__slash_PP1_sbo_31_sbc__cplx [geometry_sbo_1_sbc_]: initial 0
- PKC_minus_active [geometry]: initial 0.1
- PKC_minus_active_slash_PKC_minus_phosph_minus_neurogranin_slash_PKC_minus_phosph_minus_neurogranin_cplx [geometry]: initial 0.00538593
- PKC_minus_active_slash_PKC_minus_phosph_minus_ng_minus_CaM_slash_PKC_minus_phosph_minus_ng_minus_CaM_cplx [geometry]: initial 0
- PKC_minus_active_slash_phosph_minus_AC2_slash_phosph_minus_AC2_cplx [geometry]: initial 4.00704e-05
- PKC_minus_active_slash_PKC_minus_phosph_minus_neurogranin_PSD_slash_PKC_minus_phosph_minus_neurogranin_PSD_cplx [geometry]: initial 0
- PKC_minus_active_slash_PKC_minus_phosph_minus_ng_minus_CaM_PSD_slash_PKC_minus_phosph_minus_ng_minus_CaM_PSD_cplx [geometry]: initial 0
- AMPAR_slash_GluR23_M [geometry_sbo_1_sbc_]: initial 3.5
- AMPAR_slash_GluR23_I [geometry]: initial 0.0925926
- AMPAR_slash_A_B [geometry]: initial 0
- AMPAR_slash_A831_star__B [geometry]: initial 0
- AMPAR_slash_A845_star__B [geometry]: initial 0
- AMPAR_slash_A831_star_845_star__B [geometry]: initial 0
- AMPAR_slash_A_B845_star_ [geometry]: initial 0
- AMPAR_slash_A845_star__B845_star_ [geometry]: initial 0
- AMPAR_slash_A831_star_845_star__B845_star_ [geometry]: initial 0
- AMPAR_slash_A845_star__B831_star_845_star_ [geometry]: initial 0
- AMPAR_slash_A835_star_845_star__B835_star_845_star_ [geometry]: initial 0
- AMPAR_slash_A_B831_star_845_star_ [geometry]: initial 0
- AMPAR_slash_A831_star__B831_star_845_star_ [geometry]: initial 0
- AMPAR_slash_A_B831_star_ [geometry]: initial 0
- AMPAR_slash_A845_star__B831_star_ [geometry]: initial 0
- AMPAR_slash_A831_star__B831_star_ [geometry]: initial 0
- AMPAR_slash_A831_star_845_star__B831_star_ [geometry]: initial 0
- AMPAR_slash_A831_star__B845_star_ [geometry]: initial 0
- Anchor [geometry_sbo_1_sbc_]: initial 27.3333
- AMPAR_memb_slash_A_B [geometry_sbo_1_sbc_]: initial 0
- AMPAR_memb_slash_A831_star__B [geometry_sbo_1_sbc_]: initial 0
- AMPAR_memb_slash_A_B831_star_ [geometry_sbo_1_sbc_]: initial 0
- AMPAR_memb_slash_A831_star__B831_star_ [geometry_sbo_1_sbc_]: initial 0
- AMPAR_memb_slash_A845_star__B [geometry_sbo_1_sbc_]: initial 0
- AMPAR_memb_slash_A831_star_845_star__B [geometry_sbo_1_sbc_]: initial 0
- AMPAR_memb_slash_A831_star_845_star__B831_star_ [geometry_sbo_1_sbc_]: initial 0
- AMPAR_memb_slash_A_B845_star_ [geometry_sbo_1_sbc_]: initial 0
- AMPAR_memb_slash_A845_star__B831_star_ [geometry_sbo_1_sbc_]: initial 0
- AMPAR_memb_slash_A845_star__B845_star_ [geometry_sbo_1_sbc_]: initial 0
- AMPAR_memb_slash_A831_star__B845_star_ [geometry_sbo_1_sbc_]: initial 0
- AMPAR_memb_slash_A_B831_star_845_star_ [geometry_sbo_1_sbc_]: initial 0
- AMPAR_memb_slash_A831_star__B831_star_845_star_ [geometry_sbo_1_sbc_]: initial 0
- AMPAR_memb_slash_A831_star_845_star__B845_star_ [geometry_sbo_1_sbc_]: initial 0
- AMPAR_memb_slash_A845_star__B831_star_845_star_ [geometry_sbo_1_sbc_]: initial 0
- AMPAR_memb_slash_A835_star_845_star__B835_star_845_star_ [geometry_sbo_1_sbc_]: initial 0
- PP1_CaMKII_PSD_slash_PP1_minus_active_CaMKII_PSD [geometry_sbo_1_sbc_]: initial 2
- PP1_CaMKII_PSD_slash_PP1_minus_active_CaMKII_PSD_slash_Deph_minus_thr286_slash_Deph_minus_thr286_cplx [geometry_sbo_1_sbc_]: initial 0
- PP1_CaMKII_PSD_slash_PP1_minus_active_CaMKII_PSD_slash_Deph_minus_thr286b_slash_Deph_minus_thr286b_cplx [geometry_sbo_1_sbc_]: initial 0
- PP1_CaMKII_PSD_slash_PP1_minus_active_CaMKII_PSD_slash_Deph_minus_thr305_slash_Deph_minus_thr305_cplx [geometry_sbo_1_sbc_]: initial 0
- PP1_CaMKII_PSD_slash_PP1_minus_active_CaMKII_PSD_slash_Deph_minus_thr286c_slash_Deph_minus_thr286c_cplx [geometry_sbo_1_sbc_]: initial 0
- PP1_CaMKII_PSD_slash_PP1_minus_active_CaMKII_PSD_slash_Deph_minus_thr305a_slash_Deph_minus_thr305a_cplx [geometry_sbo_1_sbc_]: initial 0
- CaMKII_PSD_slash_CaMKII_minus_thr305_minus_PSD [geometry_sbo_1_sbc_]: initial 0
- CaMKII_PSD_slash_CaMKII_star__star__star__minus_PSD [geometry_sbo_1_sbc_]: initial 0
- CaMKII_PSD_slash_CaMKII_minus_PSD [geometry_sbo_1_sbc_]: initial 0
- CaMKII_PSD_slash_CaMKII_minus_thr286_minus_PSD [geometry_sbo_1_sbc_]: initial 0
- CaMKII_PSD_slash_CaMKII_minus_CaM_minus_PSD [geometry_sbo_1_sbc_]: initial 0
- CaMKII_PSD_slash_CaMKII_minus_thr286_minus_CaM_minus_PSD [geometry_sbo_1_sbc_]: initial 0
- CaMKII_PSD_slash_tot_minus_CaM_minus_CaMKII_minus_PSD_slash_CaM_minus_act_minus_305_minus_PSD_slash_CaM_minus_act_minus_305_minus_PSD_cplx [geometry_sbo_1_sbc_]: initial 0
- CaMKII_PSD_slash_tot_minus_CaM_minus_CaMKII_minus_PSD_slash_CaM_minus_act_minus_286_minus_PSD_slash_CaM_minus_act_minus_286_minus_PSD_cplx [geometry_sbo_1_sbc_]: initial 0
- CaMKII_PSD_slash_tot_minus_CaM_minus_CaMKII_minus_PSD_slash_CaM_act_autoph_slash_CaM_act_autoph_cplx [geometry_sbo_1_sbc_]: initial 0
- CaMKII_PSD_slash_tot_minus_auto_minus_PSD_slash_auton_minus_305_minus_PSD_slash_auton_minus_305_minus_PSD_cplx [geometry_sbo_1_sbc_]: initial 0
- CaMKII_PSD_slash_tot_minus_auto_minus_PSD_slash_auton_minus_286_minus_PSD_slash_auton_minus_286_minus_PSD_cplx [geometry_sbo_1_sbc_]: initial 0
- CaMKII_PSD_slash_tot_minus_auto_minus_PSD_slash_auton_minus_autoph_slash_auton_minus_autoph_cplx [geometry_sbo_1_sbc_]: initial 0
- CaMKII_PSD_slash_basal_CaMKII_PSD [geometry_sbo_1_sbc_]: initial 2
- CaMKII_PSD_slash_actCaMKII_minus_PSD_slash_CaMKII_slash_CaMKII_cplx [geometry_sbo_1_sbc_]: initial 7.1375e-215
- CaMKII_PSD_slash_actCaMKII_minus_PSD_slash_CaMKII_sbo_1_sbc__slash_CaMKII_sbo_1_sbc__cplx [geometry_sbo_1_sbc_]: initial 3.588e-215
- CaMKII_PSD_slash_actCaMKII_minus_PSD_slash_CaMKII_sbo_2_sbc__slash_CaMKII_sbo_2_sbc__cplx [geometry_sbo_1_sbc_]: initial 3.588e-215
- CaMKII_PSD_slash_actCaMKII_minus_PSD_slash_CaMKII_sbo_3_sbc__slash_CaMKII_sbo_3_sbc__cplx [geometry_sbo_1_sbc_]: initial 1.80017e-215
- CaMKII_PSD_slash_actCaMKII_minus_PSD_slash_CaMKII_sbo_4_sbc__slash_CaMKII_sbo_4_sbc__cplx [geometry_sbo_1_sbc_]: initial 7.1375e-215
- CaMKII_PSD_slash_actCaMKII_minus_PSD_slash_CaMKII_sbo_5_sbc__slash_CaMKII_sbo_5_sbc__cplx [geometry_sbo_1_sbc_]: initial 3.588e-215
- CaMKII_PSD_slash_actCaMKII_minus_PSD_slash_CaMKII_sbo_6_sbc__slash_CaMKII_sbo_6_sbc__cplx [geometry_sbo_1_sbc_]: initial 3.588e-215
- CaMKII_PSD_slash_actCaMKII_minus_PSD_slash_CaMKII_sbo_7_sbc__slash_CaMKII_sbo_7_sbc__cplx [geometry_sbo_1_sbc_]: initial 1.80017e-215
- CaMKII_PSD_slash_actCaMKII_minus_PSD_slash_CaMKII_sbo_8_sbc__slash_CaMKII_sbo_8_sbc__cplx [geometry_sbo_1_sbc_]: initial 4.06667e-215
- CaMKII_PSD_slash_actCaMKII_minus_PSD_slash_CaMKII_sbo_9_sbc__slash_CaMKII_sbo_9_sbc__cplx [geometry_sbo_1_sbc_]: initial 2.04433e-215
- CaMKII_PSD_slash_actCaMKII_minus_PSD_slash_CaMKII_sbo_10_sbc__slash_CaMKII_sbo_10_sbc__cplx [geometry_sbo_1_sbc_]: initial 2.04433e-215
- CaMKII_PSD_slash_actCaMKII_minus_PSD_slash_CaMKII_sbo_11_sbc__slash_CaMKII_sbo_11_sbc__cplx [geometry_sbo_1_sbc_]: initial 1.02567e-215
- CaMKII_PSD_slash_actCaMKII_minus_PSD_slash_CaMKII_sbo_12_sbc__slash_CaMKII_sbo_12_sbc__cplx [geometry_sbo_1_sbc_]: initial 4.06667e-215
- CaMKII_PSD_slash_actCaMKII_minus_PSD_slash_CaMKII_sbo_13_sbc__slash_CaMKII_sbo_13_sbc__cplx [geometry_sbo_1_sbc_]: initial 2.04433e-215
- CaMKII_PSD_slash_actCaMKII_minus_PSD_slash_CaMKII_sbo_14_sbc__slash_CaMKII_sbo_14_sbc__cplx [geometry_sbo_1_sbc_]: initial 2.04433e-215
- CaMKII_PSD_slash_actCaMKII_minus_PSD_slash_CaMKII_sbo_15_sbc__slash_CaMKII_sbo_15_sbc__cplx [geometry_sbo_1_sbc_]: initial 1.02567e-215
- CaMKII_PSD_slash_NMDAR [geometry_sbo_1_sbc_]: initial 120
- CaMKII_slash_basal_CaMKII_cyt [geometry]: initial 2; fixed
- AC_slash_ATP [geometry]: initial 2000; fixed. ATP is present in all cells between 2 and 10 mM. See Lehninger
- temp_minus_PIP2 [geometry]: initial 2.5; fixed. This isn\'t explicitly present in the M&L model, but is obviously needed. I assume its conc is fixed at 1uM for now, which is a bit high. PLA2 is stim 7x by PIP2 @ 0.5 uM (Leslie and Channon BBA 1045:261(1990) Leslie and Channon say PIP2 is present at 0.1 - 0.2mol% range in membs, which comes to 50 nM. Ref is Majerus et al Cell 37 pp 701-703 1984 Lets use a lower level of 30 nM, same ref....
- AMPAR_slash_AMPAR_deg [geometry]: initial 0; fixed
- PKC_minus_control [geometry]: initial 0.1; fixed
- Ca_control_cyt [geometry]: initial 0.08; fixed
- Ca_control_PSD [geometry_sbo_1_sbc_]: initial 0.08; fixed
- AMPAR_bulk [geometry_sbo_2_sbc_]: initial 0.00925933; fixed
- CaMKII_PSD_slash_basal_CaMKII_PSD_control [geometry_sbo_1_sbc_]: initial 2; fixed
- CaMKII_slash_tot_CaM_CaMKII [geometry]: initial 0; fixed
- CaMKII_slash_tot_autonomous_CaMKII [geometry]: initial 2; fixed
- CaMKII_slash_tot_CaMKII_cyt [geometry]: initial 22
- CaMKII_slash_act_CaMKII_cyt [geometry]: initial 2
- AMPAR_slash_total_mem [geometry_sbo_1_sbc_]: initial 0
- I_845_minus_P [geometry]: initial 0
- tot_I_GluR12 [geometry]: initial 0
- total_Int [geometry]: initial 0
- Ser845 [geometry_sbo_1_sbc_]: initial 0
- Ser845_minus_P [geometry_sbo_1_sbc_]: initial 0
- Ser845_minus_PP [geometry_sbo_1_sbc_]: initial 0
- Ser831 [geometry_sbo_1_sbc_]: initial 0
- Ser831_minus_P [geometry_sbo_1_sbc_]: initial 0
- Ser831_minus_PP [geometry_sbo_1_sbc_]: initial 0
- tot_mem_GluR12 [geometry_sbo_1_sbc_]: initial 0
- I_845 [geometry]: initial 0
- I_845_PP [geometry]: initial 0
- CaMKII_PSD_slash_tot_minus_CaM_minus_CaMKII_minus_PSD [geometry_sbo_1_sbc_]: initial 0; fixed
- CaMKII_PSD_slash_tot_minus_auto_minus_PSD [geometry_sbo_1_sbc_]: initial 2; fixed
- CaMKII_PSD_slash_tot_CaMKII_PSD [geometry_sbo_1_sbc_]: initial 2
- CaMKII_PSD_slash_actCaMKII_minus_PSD [geometry_sbo_1_sbc_]: initial 2; fixed
- CaMKII_PSD_slash_286P_minus_PSD [geometry_sbo_1_sbc_]: initial 0

Reactions
1. CaMKII_slash_CaMKII_minus_bind_minus_CaM: CaM_minus_Ca4 [geometry] + CaMKII_slash_CaMKII [geometry] <=> CaMKII_slash_CaMKII_minus_CaM [geometry]
   rate = kf * CaM_minus_Ca4 * CaMKII_slash_CaMKII - kb * CaMKII_slash_CaMKII_minus_CaM
   with kf = 4.49997e-15 litre^2 10^-6 mole^-1 second^-1, kb = 4.5e-16 litre second^-1
   This is tricky. There is some cooperativity here arising from interactions between the subunits of the CAMKII holoenzyme. However, the stoichiometry is 1. Kb/Kf = 6e4 #/cell. Rate is fast (see Hanson et al Neuron 12 943-956 1994) so lets say kb = 10. This gives kf = 1.6667e-4 H&S AnnRev Biochem 92 give tau for dissoc as 0.2 sec at low Ca, 0.4 at high. Low Ca = 100 nM = physiol.
2. CaMKII_slash_CaMK_minus_thr286_minus_bind_minus_CaM: CaMKII_slash_CaMKII_minus_thr286 [geometry] + CaM_minus_Ca4 [geometry] <=> CaMKII_slash_CaMKII_minus_thr286_star__minus_CaM [geometry]
   rate = kf * CaMKII_slash_CaMKII_minus_thr286 * CaM_minus_Ca4 - kb * CaMKII_slash_CaMKII_minus_thr286_star__minus_CaM
   with kf = 9.00169e-14 litre^2 10^-6 mole^-1 second^-1, kb = 9e-18 litre second^-1
   Affinity is up 1000X. Time to release is about 20 sec, so the kb is OK at 0.1 This makes Kf around 1.6666e-3
3. CaM_slash_CaM_minus_TR2_minus_bind_minus_Ca: CaM_slash_CaM [geometry] + 2 Ca [geometry] <=> CaM_minus_TR2_minus_Ca2 [geometry]
   rate = kf * CaM_slash_CaM * Ca^2 - kb * CaM_minus_TR2_minus_Ca2
   with kf = 6.47991e-15 litre^3 10^-6 mole^-2 second^-1, kb = 6.48e-15 litre second^-1
   Lets use the fast rate consts here. Since the rates are so different, I am not sure whether the order is relevant. These correspond to the TR2C fragment. We use the Martin et al rates here, plus the Drabicowski binding consts. All are scaled by 3X to cell temp. kf = 2e-10 kb = 72 Stemmer & Klee: K1=.9, K2=1.1. Assume 1.0uM for both. kb/kf=3.6e11. If kb=72, kf = 2e-10 (Exactly the same !)....
4. CaM_slash_CaM_minus_TR2_minus_Ca2_minus_bind_minus_Ca: CaM_minus_TR2_minus_Ca2 [geometry] + Ca [geometry] <=> CaM_minus_Ca3 [geometry]
   rate = kf * CaM_minus_TR2_minus_Ca2 * Ca - kb * CaM_minus_Ca3
   with kf = 3.24002e-16 litre^2 10^-6 mole^-1 second^-1, kb = 9e-16 litre second^-1
   K3 = 21.5, K4 = 2.8. Assuming that the K4 step happens first, we get kb/kf = 2.8 uM = 1.68e6 so kf =6e-6 assuming kb = 10
5. CaM_slash_neurogranin_minus_bind_minus_CaM: CaM_slash_neurogranin [geometry] + CaM_slash_CaM [geometry] <=> CaM_slash_neurogranin_minus_CaM [geometry]
   rate = kf * CaM_slash_neurogranin * CaM_slash_CaM - kb * CaM_slash_neurogranin_minus_CaM
   with kf = 2.70002e-17 litre^2 10^-6 mole^-1 second^-1, kb = 9e-17 litre second^-1
   Surprisingly, no direct info on rates from neurogranin at this time. These rates are based on GAP-43 binding studies. As GAP-43 and neurogranin share near identity in the CaM/PKC binding regions, and also similarity in phosph and dephosph rates, I am borrowing GAP-43 kinetic info. See Alexander et al JBC 262:13 6108-6113 1987
6. CaM_slash_dephosph_minus_neurogranin: CaM_slash_neurogranin_star_ [geometry] <=> CaM_slash_neurogranin [geometry]
   rate = kf * CaM_slash_neurogranin_star_ - kb * CaM_slash_neurogranin
   with kf = 4.5e-19 litre second^-1, kb = 0 litre second^-1
   This is put in to keep the basal levels of neurogranin* experimentally reasonable. From various papers, specially Ramakers et al JBC 270:23 1995 13892-13898, it looks like the basal level of phosph is between 20 and 40%. I est around 25 % The kf of 0.005 gives around this level at basal PKC activity levels of 0.1 uM active PKC.